1-acyl-2-oleoyl-glyceride (cpd36191) in ModelSEED biochemistry

formula C22H39O5R, charge 0; SMILES *C(=O)OC[C@H](CO)OC(=O)CCCCCCC/C=C\CCCCCCCC

Synonyms: a 1-acyl,2-oleoyl-sn-glycerol

MetaCyc 1-acyl-2-oleoyl-glyceride

Formed in:
- ACYL-COA + 2-mono-C18:1 <=> CoA + 1-acyl-2-oleoyl-glyceride (rxn45241)
Consumed in:
- CDPcholine + 1-acyl-2-oleoyl-glyceride <=> CMP + H+ + 1-ACYL-2-OLEOYL-SN-GLYCERO-3-PHOSPHOCHOL (rxn47511)